MNXR165690: reaction in the MetaNetX namespace

Reaction: acetate (MNXM26) + an alpha-D-galactosaminyl-(1->3)-[alpha-L-fucosyl-(1->2)]-beta-D-galactosyl derivative (MNXM743375) = an N-acetyl-alpha-D-galactosaminyl-(1->3)-[alpha-L-fucosyl-(1->2)]-beta-D-galactosyl derivative (MNXM7402) + H2O (WATER)
Not balanced or not checked.
Compounds:
- acetate (MNXM26; chebi:30089), C2H3O2, charge -1, SMILES CC(=O)[O-]
- an alpha-D-galactosaminyl-(1->3)-[alpha-L-fucosyl-(1->2)]-beta-D-galactosyl derivative (MNXM743375; chebi:144802), C18H33NO14*, charge 1, SMILES [*]O[C@@H]1O[C@H](CO)[C@H](O)[C@H](O[C@H]2O[C@H](CO)[C@H](O)[C@H](O)[C@H]2[NH3+])[C@H]1O[C@@H]1O[C@@H](C)[C@@H](O)[C@@H](O)[C@@H]1O
- an N-acetyl-alpha-D-galactosaminyl-(1->3)-[alpha-L-fucosyl-(1->2)]-beta-D-galactosyl derivative (MNXM7402; chebi:140559), C20H34NO15*, charge 0, SMILES [*]O[C@@H]1O[C@H](CO)[C@H](O)[C@H](O[C@H]2O[C@H](CO)[C@H](O)[C@H](O)[C@H]2NC(C)=O)[C@H]1O[C@@H]1O[C@@H](C)[C@@H](O)[C@@H](O)[C@@H]1O
- H2O (WATER; mnx:WATER), H2O, charge 0, SMILES [H]O[H]

The same reaction in each source database:
- Rhea 14869: an N-acetyl-alpha-D-galactosaminyl-(1->3)-[alpha-L-fucosyl-(1->2)]-beta-D-galactosyl derivative + H2O = an alpha-D-galactosaminyl-(1->3)-[alpha-L-fucosyl-(1->2)]-beta-D-galactosyl derivative + acetate
